Curated lipid reactions of one Homo sapiens enzyme (SwissLipids):

- O2 + reduced [NADPH—hemoprotein reductase] + triacontanoate => H+ + H2O + ω-hydroxy-triacontanoate + oxidized [NADPH—hemoprotein reductase] [RHEA:50337]

Name of this entry: CYP4F22 (Ultra-long-chain fatty acid omega-hydroxylase, Q6NT55), Homo sapiens.